Fabp1 mouse PMID:19136665
Organism: Mus musculus
Type: Gene Ontology causal activity model

Steps, upstream to downstream:
1. activity of Fabp1 [mutant phenotype: PMID 19136665]
   is causally upstream of or within step 2 (response to nutrient) [mutant phenotype: PMID 19136665]

2. response to nutrient
   lithogenic diet

3. activity of Fabp1 [mutant phenotype: PMID 19136665]
   is causally upstream of or within step 4 (response to food) [mutant phenotype: PMID 19136665]

4. response to food
   lithogenic diet

5. activity of Fabp1 [mutant phenotype: PMID 19136665]
   is causally upstream of or within step 6 (response to cholesterol) [mutant phenotype: PMID 19136665]

6. response to cholesterol
   lithogenic diet

7. activity of Fabp1 [mutant phenotype: PMID 19136665]
   is causally upstream of or within step 8 (cholesterol efflux) [mutant phenotype: PMID 19136665]

8. cholesterol efflux
   occurs in: liver [PMID 19136665]

9. activity of Fabp1 [mutant phenotype: PMID 19136665]
   is causally upstream of or within step 10 (cholesterol metabolic process) [mutant phenotype: PMID 19136665]

10. cholesterol metabolic process
   occurs in: liver [PMID 19136665]

11. activity of Fabp1 [mutant phenotype: PMID 19136665]
   is causally upstream of or within step 12 (gene expression) [mutant phenotype: PMID 19136665]

12. gene expression
   input: Slc10a2 [PMID 19136665]; Cyp7a1 [PMID 19136665]; Fgf15 [PMID 19136665]; Nr1h4 [PMID 19136665]; Fabp6 [PMID 19136665]
   occurs in: ileum [PMID 19136665]

13. activity of Fabp1 [mutant phenotype: PMID 19136665]
   is causally upstream of or within bile acid metabolic process [mutant phenotype: PMID 19136665]

14. activity of Fabp1 [mutant phenotype: PMID 19136665]
   is causally upstream of or within bile acid secretion [mutant phenotype: PMID 19136665]

Gene products: Cyp7a1, Fabp1, Fabp6, Fgf15, Nr1h4, Slc10a2